Cellular Prion Protein Interacts with the Tissue Non-Specific Alkaline Phosphatase in Membrane Microdomains of Bioaminergic Neuronal Cells
The Cellular Prion Protein Interacts with the Tissue Non-Specific Alkaline Phosphatase in Membrane Microdomains of Bioaminergic Neuronal Cells. Myriam Ermonval, et al. PLoS One. 2009;4(8):e6497. PMC2715859, Figure 10

PrPC and TNAP are GPI-anchored membrane proteins, which majorly reside in rafts. Both have been described to interact with ECM proteins , , and to participate to cell signaling events. PrPC can instruct downstream signaling events, including ERK and CREB activation, by mobilizing a Cav/Fyn complex on neurites , –. In addition, it modulates the coupling of 5-HT receptors, with specific impact according to G protein-dependent pathway . The TNAP ectophosphatase may have different substrates. (i) By promoting PLP hydrolysis it contributes to the regulation of neurotransmitter synthesis . (ii) Its nucleotidase activity may have implications for purinergic signaling , –. (iii) TNAP may be active on phosphoproteins notably of the cell surface , . The identification of phospho-laminin as a TNAP substrate uncovers a novel role of this ectoenzyme in the regulation of ECM molecules. Laminin and the laminin receptor are important components of the perineural net (PN) and are known partners of PrPC. The interplay between PrPC, laminin and TNAP within multiprotein complexes may have implications for neuronal functions (survival, homeostasis, plasticity).

Automatic matches of the figure's words to Mus musculus gene names (unchecked): pl, pn, da
